Dextran Sulfate (part 3 of 16)
Mus musculus, Comparative Toxicogenomics Database, MeSH D016264

- dorsomorphin inhibits the reaction [HU 308 inhibits the reaction [[Dextran Sulfate co-treated with Lipopolysaccharides] results in increased cleavage of CASP1 protein]] (PMID 27611972)
- [HU 308 co-treated with Dextran Sulfate] affects the cleavage of CASP1 protein (PMID 27611972)
- HU 308 inhibits the reaction [[Dextran Sulfate co-treated with Lipopolysaccharides] results in increased cleavage of CASP1 protein] (PMID 27611972)
- hydroxysafflor yellow A inhibits the reaction [Dextran Sulfate results in increased activity of and results in increased cleavage of CASP1 protein] (PMID 37001609)
- Mesalamine inhibits the reaction [Dextran Sulfate results in increased activity of and results in increased cleavage of CASP1 protein] (PMID 37001609)
- nuciferine inhibits the reaction [Dextran Sulfate results in increased expression of CASP1 protein] (PMID 36577154)
- [Streptozocin co-treated with Dextran Sulfate] results in increased cleavage of CASP1 protein (PMID 34964214)
- Sulfasalazine inhibits the reaction [Dextran Sulfate results in increased expression of CASP1 protein] (PMID 36577154)
- 2-methyl-2H-pyrazole-3-carboxylic acid (2-methyl-4-o-tolylazophenyl)amide inhibits the reaction [alpinetin inhibits the reaction [Dextran Sulfate results in increased cleavage of CASP3 protein]] (PMID 31676321)
- 6-formylindolo(3,2-b)carbazole inhibits the reaction [Dextran Sulfate results in increased cleavage of CASP3 protein] (PMID 31676321)
- alpinetin inhibits the reaction [Dextran Sulfate results in increased cleavage of CASP3 protein] (PMID 31676321)
- biochanin A inhibits the reaction [Dextran Sulfate results in increased cleavage of CASP3 protein] (PMID 38648921)
- daphnetin inhibits the reaction [Dextran Sulfate results in increased cleavage of CASP3 protein] (PMID 37209277)
- EIF2AK2 protein affects the reaction [Dextran Sulfate results in increased activity of CASP3 protein] (PMID 27920257)
- gingerol inhibits the reaction [Dextran Sulfate results in increased activity of CASP3 protein] (PMID 28421826)
- Leucine inhibits the reaction [alpinetin inhibits the reaction [Dextran Sulfate results in increased cleavage of CASP3 protein]] (PMID 31676321)
- Plant Extracts inhibits the reaction [Dextran Sulfate results in increased cleavage of CASP3 protein] (PMID 21989142)
- Sulfasalazine inhibits the reaction [Dextran Sulfate results in increased activity of CASP3 protein] (PMID 28421826)
- [titanium dioxide co-treated with Azoxymethane co-treated with Dextran Sulfate] results in increased expression of CASP3 mRNA (PMID 29950665)
- dihydrotanshinone I inhibits the reaction [Dextran Sulfate results in decreased expression of CASP8 protein] (PMID 29496522)
- Fatty Acids, Omega-3 inhibits the reaction [Dextran Sulfate results in increased activity of CAT protein] (PMID 30489199)
- gingerol inhibits the reaction [Dextran Sulfate results in decreased activity of CAT protein] (PMID 28421826)
- mangiferin inhibits the reaction [Dextran Sulfate results in decreased activity of CAT protein] (PMID 27125760)
- Qingdai compound inhibits the reaction [Dextran Sulfate results in decreased activity of CAT protein] (PMID 31737179)
- [Streptozocin co-treated with Dextran Sulfate] results in decreased expression of CAT protein (PMID 34964214)
- Sulfasalazine inhibits the reaction [Dextran Sulfate results in decreased activity of CAT protein] (PMID 28421826)
- [titanium dioxide co-treated with Azoxymethane co-treated with Dextran Sulfate] results in decreased expression of CBR3 mRNA (PMID 29950665)
- Erianin inhibits the reaction [Dextran Sulfate results in decreased expression of CCDC158 protein] (PMID 32272095)
- [titanium dioxide co-treated with Azoxymethane co-treated with Dextran Sulfate] results in increased expression of CCKBR mRNA (PMID 29950665)
- Qingdai compound inhibits the reaction [Dextran Sulfate results in increased expression of CCL11 mRNA] (PMID 32033881)
- Tetrachlorodibenzodioxin inhibits the reaction [Dextran Sulfate results in increased secretion of CCL11 protein] (PMID 21858153)
- [titanium dioxide co-treated with Azoxymethane co-treated with Dextran Sulfate] results in decreased expression of CCL11 mRNA (PMID 29950665)
- [Azoxymethane co-treated with Dextran Sulfate] results in increased expression of CCL2 mRNA (PMID 39547268)
- Cadmium promotes the reaction [Dextran Sulfate results in increased expression of CCL2 mRNA] (PMID 32711312)
- flavokawain B inhibits the reaction [Dextran Sulfate results in increased expression of CCL2 mRNA] (PMID 38583725)
- Mesalamine inhibits the reaction [[Azoxymethane co-treated with Dextran Sulfate] results in increased expression of CCL2 mRNA] (PMID 39547268)
- neohesperidin inhibits the reaction [[Azoxymethane co-treated with Dextran Sulfate] results in increased expression of CCL2 mRNA] (PMID 39547268)
- [RASSF1 gene mutant form results in increased susceptibility to Dextran Sulfate] which results in increased secretion of CCL2 protein (PMID 24146755)
- Tetrachlorodibenzodioxin inhibits the reaction [Dextran Sulfate results in increased secretion of CCL2 protein] (PMID 21858153)
- [titanium dioxide co-treated with Azoxymethane co-treated with Dextran Sulfate] results in decreased expression of CCL2 mRNA (PMID 29950665)
- [titanium dioxide co-treated with Azoxymethane co-treated with Dextran Sulfate] results in decreased expression of CCL21A mRNA (PMID 29950665)
- [titanium dioxide co-treated with Azoxymethane co-treated with Dextran Sulfate] results in decreased expression of CCL24 mRNA (PMID 29950665)
- [titanium dioxide co-treated with Azoxymethane co-treated with Dextran Sulfate] results in increased expression of CCL25 mRNA (PMID 29950665)
- [titanium dioxide co-treated with Azoxymethane co-treated with Dextran Sulfate] results in increased expression of CCL28 mRNA (PMID 29950665)
- ligustilide inhibits the reaction [Dextran Sulfate results in increased expression of CCL3 mRNA] (PMID 33130971)
- Mesalamine inhibits the reaction [Dextran Sulfate results in increased expression of CCL3 mRNA] (PMID 33130971)
- [titanium dioxide co-treated with Azoxymethane co-treated with Dextran Sulfate] results in decreased expression of CCL4 mRNA (PMID 29950665)
- Qingdai compound inhibits the reaction [Dextran Sulfate results in increased expression of CCL7 mRNA] (PMID 32033881)
- [titanium dioxide co-treated with Azoxymethane co-treated with Dextran Sulfate] results in decreased expression of CCL7 mRNA (PMID 29950665)
- [titanium dioxide co-treated with Azoxymethane co-treated with Dextran Sulfate] results in decreased expression of CCL9 mRNA (PMID 29950665)
- celastrol inhibits the reaction [[Dextran Sulfate co-treated with Azoxymethane] results in increased expression of CCND1 mRNA] (PMID 31715269)
- celastrol inhibits the reaction [[Dextran Sulfate co-treated with Azoxymethane] results in increased expression of CCND1 protein] (PMID 31715269)
- [Dextran Sulfate co-treated with Azoxymethane] results in increased expression of CCND1 mRNA (PMID 31715269)
- [Dextran Sulfate co-treated with Azoxymethane] results in increased expression of CCND1 protein (PMID 31715269)
- [Dietary Fats co-treated with Dextran Sulfate] results in decreased expression of CCND1 protein (PMID 35439472)
- obeticholic acid inhibits the reaction [[Dietary Fats co-treated with Dextran Sulfate] results in decreased expression of CCND1 protein] (PMID 35439472)
- [titanium dioxide co-treated with Azoxymethane co-treated with Dextran Sulfate] results in decreased expression of CCR2 mRNA (PMID 29950665)
- [titanium dioxide co-treated with Azoxymethane co-treated with Dextran Sulfate] results in decreased expression of CCR4 mRNA (PMID 29950665)
- [titanium dioxide co-treated with Azoxymethane co-treated with Dextran Sulfate] results in decreased expression of CCR5 mRNA (PMID 29950665)
- Melatonin inhibits the reaction [Dextran Sulfate results in increased expression of CCR7 mRNA] (PMID 36265525)
- Melatonin inhibits the reaction [Dextran Sulfate results in increased expression of CCR7 protein] (PMID 36265525)
- [titanium dioxide co-treated with Azoxymethane co-treated with Dextran Sulfate] results in decreased expression of CCR8 mRNA (PMID 29950665)
- [titanium dioxide co-treated with Azoxymethane co-treated with Dextran Sulfate] results in decreased expression of CCRL2 mRNA (PMID 29950665)
- CD14 protein inhibits the reaction [Dextran Sulfate results in increased expression of TNF mRNA] (PMID 28411859)
- [Dextran Sulfate affects the susceptibility to CD14 protein] which affects the expression of IFNG mRNA (PMID 28411859)
- [titanium dioxide co-treated with Azoxymethane co-treated with Dextran Sulfate] results in decreased expression of CD180 mRNA (PMID 29950665)
- [titanium dioxide co-treated with Azoxymethane co-treated with Dextran Sulfate] results in decreased expression of CD200 mRNA (PMID 29950665)
- [titanium dioxide co-treated with Azoxymethane co-treated with Dextran Sulfate] results in decreased expression of CD247 mRNA (PMID 29950665)
- [titanium dioxide co-treated with Azoxymethane co-treated with Dextran Sulfate] results in decreased expression of CD274 mRNA (PMID 29950665)
- [titanium dioxide co-treated with Azoxymethane co-treated with Dextran Sulfate] results in decreased expression of CD28 mRNA (PMID 29950665)
- [titanium dioxide co-treated with Azoxymethane co-treated with Dextran Sulfate] results in decreased expression of CD4 mRNA (PMID 29950665)
- [Benzo(a)pyrene co-treated with Dextran Sulfate] results in increased expression of CD44 mRNA (PMID 26271895)
- [titanium dioxide co-treated with Azoxymethane co-treated with Dextran Sulfate] results in decreased expression of CD55 mRNA (PMID 29950665)
- [titanium dioxide co-treated with Azoxymethane co-treated with Dextran Sulfate] results in decreased expression of CD55B mRNA (PMID 29950665)
- evodiamine inhibits the reaction [Dextran Sulfate results in decreased expression of CD68 protein] (PMID 35362542)
- evodiamine inhibits the reaction [Dextran Sulfate results in decreased expression of CD74 protein] (PMID 35362542)
- IRF4 protein promotes the reaction [Dextran Sulfate results in increased expression of CD86 mRNA] (PMID 38164749)
- IRF4 protein promotes the reaction [Dextran Sulfate results in increased expression of CD86 protein] (PMID 38164749)
- [titanium dioxide co-treated with Azoxymethane co-treated with Dextran Sulfate] results in decreased expression of CD86 mRNA (PMID 29950665)
- [titanium dioxide co-treated with Azoxymethane co-treated with Dextran Sulfate] results in increased expression of CDA mRNA (PMID 29950665)
- 7-hydroxyl-1-methylindole-3-acetonitrile inhibits the reaction [Dextran Sulfate results in decreased expression of CDH1 protein] (PMID 36543318)
- [Azoxymethane co-treated with Dextran Sulfate] results in decreased expression of CDH1 protein (PMID 34273909)
- Cadmium promotes the reaction [Dextran Sulfate results in decreased expression of CDH1 mRNA] (PMID 32711312)
- Cadmium promotes the reaction [Dextran Sulfate results in decreased expression of CDH1 protein] (PMID 32711312)
- [titanium dioxide co-treated with Azoxymethane co-treated with Dextran Sulfate] results in increased expression of CDH1 mRNA (PMID 29950665)
- 7-hydroxyl-1-methylindole-3-acetonitrile inhibits the reaction [Dextran Sulfate results in increased expression of CDH2 protein] (PMID 36543318)
- [Azoxymethane co-treated with Dextran Sulfate] results in increased expression of CDH2 protein (PMID 34273909)
- [titanium dioxide co-treated with Azoxymethane co-treated with Dextran Sulfate] results in decreased expression of CDH5 mRNA (PMID 29950665)
- Erianin inhibits the reaction [Dextran Sulfate results in decreased expression of CDHR2 protein] (PMID 32272095)
- [titanium dioxide co-treated with Azoxymethane co-treated with Dextran Sulfate] results in decreased expression of CDKN1C mRNA (PMID 29950665)
- evodiamine inhibits the reaction [Dextran Sulfate results in decreased expression of CDS2 protein] (PMID 35362542)
- 6-formylindolo(3,2-b)carbazole inhibits the reaction [Dextran Sulfate results in increased expression of CDX2 protein] (PMID 29680209)
- nitazoxanide inhibits the reaction [Dextran Sulfate results in decreased expression of CDX2 protein] (PMID 38663798)
- [titanium dioxide co-treated with Azoxymethane co-treated with Dextran Sulfate] results in decreased expression of CEL mRNA (PMID 29950665)
- [Dextran Sulfate co-treated with bisphenol A] results in decreased expression of CES1D protein (PMID 35999755)
- [titanium dioxide co-treated with Azoxymethane co-treated with Dextran Sulfate] results in increased expression of CES1D mRNA (PMID 29950665)
- [titanium dioxide co-treated with Azoxymethane co-treated with Dextran Sulfate] results in increased expression of CES1E mRNA (PMID 29950665)
- [titanium dioxide co-treated with Azoxymethane co-treated with Dextran Sulfate] results in increased expression of CES2A mRNA (PMID 29950665)
- [titanium dioxide co-treated with Azoxymethane co-treated with Dextran Sulfate] results in increased expression of CES2C mRNA (PMID 29950665)
- [titanium dioxide co-treated with Azoxymethane co-treated with Dextran Sulfate] results in increased expression of CES2E mRNA (PMID 29950665)
- [titanium dioxide co-treated with Azoxymethane co-treated with Dextran Sulfate] results in decreased expression of CES2G mRNA (PMID 29950665)
- [Dextran Sulfate co-treated with bisphenol A] results in increased expression of CFB protein (PMID 35999755)
- [Dextran Sulfate co-treated with bisphenol A] results in increased expression of CFH protein (PMID 35999755)
- Erianin inhibits the reaction [Dextran Sulfate results in increased expression of CFH protein] (PMID 32272095)
- [titanium dioxide co-treated with Azoxymethane co-treated with Dextran Sulfate] results in decreased expression of CFH mRNA (PMID 29950665)
- [Dextran Sulfate co-treated with bisphenol A] results in decreased expression of CFL1 protein (PMID 35999755)
- Aspirin inhibits the reaction [[Azoxymethane co-treated with Dextran Sulfate] results in increased expression of CFLAR protein] (PMID 25449198)
- [Azoxymethane co-treated with Dextran Sulfate] results in increased expression of CFLAR protein (PMID 25449198)
- Camptothecin inhibits the reaction [[Azoxymethane co-treated with Dextran Sulfate] results in increased expression of CFLAR protein] (PMID 25449198)
- Plant Extracts inhibits the reaction [[Azoxymethane co-treated with Dextran Sulfate] results in increased expression of CFLAR protein] (PMID 25449198)
- [titanium dioxide co-treated with Azoxymethane co-treated with Dextran Sulfate] results in increased expression of CFTR mRNA (PMID 29950665)
- [Dextran Sulfate co-treated with bisphenol A] results in increased expression of CGREF1 protein (PMID 35999755)
- Erianin inhibits the reaction [Dextran Sulfate results in decreased expression of CHERP protein] (PMID 32272095)
- evodiamine inhibits the reaction [Dextran Sulfate results in decreased expression of CHGA protein] (PMID 35362542)
- [Azoxymethane co-treated with Dextran Sulfate] results in increased expression of CHIL3 mRNA (PMID 25026504)
- isoliquiritigenin inhibits the reaction [[Azoxymethane co-treated with Dextran Sulfate] results in increased expression of CHIL3 mRNA] (PMID 25026504)
- Erianin inhibits the reaction [Dextran Sulfate results in decreased expression of CHMP2A protein] (PMID 32272095)
- [titanium dioxide co-treated with Azoxymethane co-treated with Dextran Sulfate] results in increased expression of CHN2 mRNA (PMID 29950665)
- evodiamine inhibits the reaction [Dextran Sulfate results in increased expression of CHORDC1 protein] (PMID 35362542)
- evodiamine inhibits the reaction [Dextran Sulfate results in decreased expression of CHP1 protein] (PMID 35362542)
- [titanium dioxide co-treated with Azoxymethane co-treated with Dextran Sulfate] results in increased expression of CHRM4 mRNA (PMID 29950665)
- [titanium dioxide co-treated with Azoxymethane co-treated with Dextran Sulfate] results in decreased expression of CHRNA2 mRNA (PMID 29950665)
- [titanium dioxide co-treated with Azoxymethane co-treated with Dextran Sulfate] results in decreased expression of CHRNA7 mRNA (PMID 29950665)
- [titanium dioxide co-treated with Azoxymethane co-treated with Dextran Sulfate] results in increased expression of CHRNB3 mRNA (PMID 29950665)
- [titanium dioxide co-treated with Azoxymethane co-treated with Dextran Sulfate] results in decreased expression of CHRNE mRNA (PMID 29950665)
- [titanium dioxide co-treated with Azoxymethane co-treated with Dextran Sulfate] results in decreased expression of CHST11 mRNA (PMID 29950665)
- notoginsenoside R1 inhibits the reaction [Dextran Sulfate results in increased expression of CHUK protein modified form] (PMID 25472953)
- evodiamine inhibits the reaction [Dextran Sulfate results in increased expression of CISD1 protein] (PMID 35362542)
- [titanium dioxide co-treated with Azoxymethane co-treated with Dextran Sulfate] results in increased expression of CLCA1 mRNA (PMID 29950665)
- [titanium dioxide co-treated with Azoxymethane co-treated with Dextran Sulfate] results in increased expression of CLCN2 mRNA (PMID 29950665)
- [titanium dioxide co-treated with Azoxymethane co-treated with Dextran Sulfate] results in increased expression of CLCN3 mRNA (PMID 29950665)
- [(3R)-((2,3-dihydro-5-methyl-3-((4-morpholinyl)methyl)pyrrolo-(1,2,3-de)-1,4-benzoxazin-6-yl)(1-naphthalenyl))methanone co-treated with Dextran Sulfate] results in decreased expression of CLDN1 protein (PMID 27920472)
- 7-hydroxyl-1-methylindole-3-acetonitrile inhibits the reaction [Dextran Sulfate results in increased expression of CLDN1 protein] (PMID 36543318)
- biochanin A inhibits the reaction [Dextran Sulfate results in decreased expression of CLDN1 protein] (PMID 38648921)
- hydroxysafflor yellow A inhibits the reaction [Dextran Sulfate results in decreased expression of CLDN1 protein] (PMID 37001609)
- isomaltulose inhibits the reaction [Dextran Sulfate results in decreased expression of CLDN1 mRNA] (PMID 35894244)
- nuciferine inhibits the reaction [Dextran Sulfate results in decreased expression of CLDN1 protein] (PMID 36577154)
- [SB 203580 co-treated with Dextran Sulfate] results in decreased expression of CLDN1 protein (PMID 27920472)
- [titanium dioxide co-treated with Azoxymethane co-treated with Dextran Sulfate] results in decreased expression of CLDN11 mRNA (PMID 29950665)
- 6-formylindolo(3,2-b)carbazole inhibits the reaction [Dextran Sulfate results in increased expression of CLDN2 mRNA] (PMID 29680209)
- 6-formylindolo(3,2-b)carbazole inhibits the reaction [Dextran Sulfate results in increased expression of CLDN2 protein] (PMID 29680209)
- 7-hydroxyl-1-methylindole-3-acetonitrile inhibits the reaction [Dextran Sulfate results in increased expression of CLDN2 protein] (PMID 36543318)
- [Benzo(a)pyrene co-treated with Dextran Sulfate] results in decreased expression of CLDN2 mRNA (PMID 26271895)
- [Cadmium co-treated with Dextran Sulfate] results in decreased expression of CLDN3 protein (PMID 32711312)
- Cadmium promotes the reaction [Dextran Sulfate results in decreased expression of CLDN3 mRNA] (PMID 32711312)
- [Dextran Sulfate co-treated with bisphenol A] results in decreased expression of CLIC1 protein (PMID 35999755)
- evodiamine inhibits the reaction [Dextran Sulfate results in increased expression of CLPP protein] (PMID 35362542)
- [titanium dioxide co-treated with Azoxymethane co-treated with Dextran Sulfate] results in decreased expression of CMA1 mRNA (PMID 29950665)
- [titanium dioxide co-treated with Azoxymethane co-treated with Dextran Sulfate] results in increased expression of CMAS mRNA (PMID 29950665)
- [titanium dioxide co-treated with Azoxymethane co-treated with Dextran Sulfate] results in decreased expression of CNGA4 mRNA (PMID 29950665)
- CNR1 results in decreased susceptibility to Dextran Sulfate (PMID 15085199)
- SB 203580 inhibits the reaction [Dextran Sulfate results in increased expression of CNR1 protein] (PMID 27920472)
- Serotonin inhibits the reaction [Dextran Sulfate results in increased expression of CNR1 protein] (PMID 30611738)
- CNR2 gene mutant form promotes the reaction [Dextran Sulfate results in increased secretion of MPO protein] (PMID 30102254)
- CNR2 gene mutant form results in increased susceptibility to Dextran Sulfate (PMID 30102254)
- CNR2 protein affects the reaction [[Dextran Sulfate co-treated with Lipopolysaccharides] results in decreased expression of SQSTM1 protein] (PMID 27611972)
- CNR2 protein affects the reaction [[Dextran Sulfate co-treated with Lipopolysaccharides] results in increased expression of and results in increased secretion of IL1B protein] (PMID 27611972)
- CNR2 protein affects the reaction [[Dextran Sulfate co-treated with Lipopolysaccharides] results in increased expression of IL1B mRNA] (PMID 27611972)
- CNR2 protein affects the reaction [[Dextran Sulfate co-treated with Lipopolysaccharides] results in increased expression of NLRP3 protein] (PMID 27611972)
- CNR2 protein affects the reaction [Dextran Sulfate results in decreased phosphorylation of MTOR protein] (PMID 27611972)
- CNR2 protein affects the reaction [Dextran Sulfate results in decreased phosphorylation of RPS6KB1 protein] (PMID 27611972)
- CNR2 protein affects the susceptibility to [Azoxymethane co-treated with Dextran Sulfate] (PMID 32942172)
- CNR2 protein affects the susceptibility to Dextran Sulfate (PMID 27611972)
- SB 203580 inhibits the reaction [Dextran Sulfate results in increased expression of CNR2 protein] (PMID 27920472)
- [titanium dioxide co-treated with Azoxymethane co-treated with Dextran Sulfate] results in increased expression of CNR2 mRNA (PMID 29950665)
- [titanium dioxide co-treated with Azoxymethane co-treated with Dextran Sulfate] results in decreased expression of CNTFR mRNA (PMID 29950665)
- [titanium dioxide co-treated with Azoxymethane co-treated with Dextran Sulfate] results in decreased expression of CNTN1 mRNA (PMID 29950665)
- Erianin inhibits the reaction [Dextran Sulfate results in decreased expression of COG1 protein] (PMID 32272095)
- [titanium dioxide co-treated with Azoxymethane co-treated with Dextran Sulfate] results in decreased expression of COL11A1 mRNA (PMID 29950665)
- Erianin inhibits the reaction [Dextran Sulfate results in increased expression of COL14A1 protein] (PMID 32272095)
- [titanium dioxide co-treated with Azoxymethane co-treated with Dextran Sulfate] results in decreased expression of COL14A1 mRNA (PMID 29950665)
- [titanium dioxide co-treated with Azoxymethane co-treated with Dextran Sulfate] results in decreased expression of COL18A1 mRNA (PMID 29950665)
- [titanium dioxide co-treated with Azoxymethane co-treated with Dextran Sulfate] results in decreased expression of COL1A1 mRNA (PMID 29950665)
- [titanium dioxide co-treated with Azoxymethane co-treated with Dextran Sulfate] results in decreased expression of COL23A1 mRNA (PMID 29950665)
- [titanium dioxide co-treated with Azoxymethane co-treated with Dextran Sulfate] results in decreased expression of COL28A1 mRNA (PMID 29950665)
- [titanium dioxide co-treated with Azoxymethane co-treated with Dextran Sulfate] results in decreased expression of COL4A1 mRNA (PMID 29950665)
- Erianin inhibits the reaction [Dextran Sulfate results in decreased expression of COL4A2 protein] (PMID 32272095)
- [titanium dioxide co-treated with Azoxymethane co-treated with Dextran Sulfate] results in decreased expression of COL4A2 mRNA (PMID 29950665)
- [titanium dioxide co-treated with Azoxymethane co-treated with Dextran Sulfate] results in decreased expression of COL5A1 mRNA (PMID 29950665)
- [titanium dioxide co-treated with Azoxymethane co-treated with Dextran Sulfate] results in decreased expression of COL5A2 mRNA (PMID 29950665)
- Erianin inhibits the reaction [Dextran Sulfate results in decreased expression of COL6A1 protein] (PMID 32272095)
- evodiamine inhibits the reaction [Dextran Sulfate results in increased expression of COL6A1 protein] (PMID 35362542)
- Erianin inhibits the reaction [Dextran Sulfate results in decreased expression of COL6A2 protein] (PMID 32272095)
- evodiamine inhibits the reaction [Dextran Sulfate results in increased expression of COL6A2 protein] (PMID 35362542)
- evodiamine inhibits the reaction [Dextran Sulfate results in increased expression of COL6A3 protein] (PMID 35362542)
- Erianin inhibits the reaction [Dextran Sulfate results in decreased expression of COL6A4 protein] (PMID 32272095)
- [titanium dioxide co-treated with Azoxymethane co-treated with Dextran Sulfate] results in decreased expression of COL8A1 mRNA (PMID 29950665)
- evodiamine inhibits the reaction [Dextran Sulfate results in decreased expression of COLGALT1 protein] (PMID 35362542)
- evodiamine inhibits the reaction [Dextran Sulfate results in decreased expression of COPZ1 protein] (PMID 35362542)
- evodiamine inhibits the reaction [Dextran Sulfate results in increased expression of COQ6 protein] (PMID 35362542)
- evodiamine inhibits the reaction [Dextran Sulfate results in decreased expression of COX17 protein] (PMID 35362542)
- evodiamine inhibits the reaction [Dextran Sulfate results in decreased expression of COX7A2 protein] (PMID 35362542)
- [titanium dioxide co-treated with Azoxymethane co-treated with Dextran Sulfate] results in decreased expression of CP mRNA (PMID 29950665)
- [titanium dioxide co-treated with Azoxymethane co-treated with Dextran Sulfate] results in decreased expression of CPA1 mRNA (PMID 29950665)
- [titanium dioxide co-treated with Azoxymethane co-treated with Dextran Sulfate] results in increased expression of CPB2 mRNA (PMID 29950665)
- evodiamine inhibits the reaction [Dextran Sulfate results in decreased expression of CPNE1 protein] (PMID 35362542)
- [titanium dioxide co-treated with Azoxymethane co-treated with Dextran Sulfate] results in increased expression of CRHR1 mRNA (PMID 29950665)
- [titanium dioxide co-treated with Azoxymethane co-treated with Dextran Sulfate] results in decreased expression of CRHR2 mRNA (PMID 29950665)
- [titanium dioxide co-treated with Azoxymethane co-treated with Dextran Sulfate] results in decreased expression of CRTAP mRNA (PMID 29950665)
- [titanium dioxide co-treated with Azoxymethane co-treated with Dextran Sulfate] results in decreased expression of CSF1 mRNA (PMID 29950665)
- [Ampicillin co-treated with Vancomycin co-treated with Neomycin co-treated with Metronidazole] inhibits the reaction [Dextran Sulfate results in increased expression of CSF2 protein] (PMID 31442584)
- Polymyxin B inhibits the reaction [Dextran Sulfate results in increased expression of CSF2 protein] (PMID 31442584)
- Rutin inhibits the reaction [Dextran Sulfate results in increased expression of CSF2 mRNA] (PMID 15652231)
- [titanium dioxide co-treated with Azoxymethane co-treated with Dextran Sulfate] results in decreased expression of CSF2 mRNA (PMID 29950665)
- TLR4 protein affects the reaction [Dextran Sulfate results in increased expression of CSF2 protein] (PMID 31442584)
- [titanium dioxide co-treated with Azoxymethane co-treated with Dextran Sulfate] results in decreased expression of CSF2RB2 mRNA (PMID 29950665)
- [Cadmium co-treated with Dextran Sulfate] results in increased expression of CSF3 protein (PMID 32711312)
- Qingdai compound inhibits the reaction [Dextran Sulfate results in increased expression of CSF3 mRNA] (PMID 32033881)
- [titanium dioxide co-treated with Azoxymethane co-treated with Dextran Sulfate] results in increased expression of CSF3R mRNA (PMID 29950665)
- evodiamine inhibits the reaction [Dextran Sulfate results in increased expression of CSNK1A1 protein] (PMID 35362542)
- evodiamine inhibits the reaction [Dextran Sulfate results in increased expression of CTH protein] (PMID 35362542)
- [2-amino-1-methyl-6-phenylimidazo(4,5-b)pyridine co-treated with Dextran Sulfate] results in increased expression of CTNNB1 protein (PMID 15459021)
- [2-amino-1-methyl-6-phenylimidazo(4,5-b)pyridine co-treated with Dextran Sulfate] results in increased mutagenesis of CTNNB1 gene (PMID 15459021)
- celastrol inhibits the reaction [[Dextran Sulfate co-treated with Azoxymethane] results in increased expression of CTNNB1 protein] (PMID 31715269)
- CTNNB1 gene mutant form results in increased susceptibility to [2-amino-1-methyl-6-phenylimidazo(4,5-b)pyridine co-treated with Dextran Sulfate] (PMID 27664423)
- [Dextran Sulfate co-treated with Azoxymethane] results in increased expression of CTNNB1 protein (PMID 31715269)
- Erianin inhibits the reaction [Dextran Sulfate results in decreased expression of CTPS1 protein] (PMID 32272095)
- evodiamine inhibits the reaction [Dextran Sulfate results in decreased expression of CTSC protein] (PMID 35362542)
- Erianin inhibits the reaction [Dextran Sulfate results in increased expression of CTSD protein] (PMID 32272095)
- [titanium dioxide co-treated with Azoxymethane co-treated with Dextran Sulfate] results in decreased expression of CTSK mRNA (PMID 29950665)
